13-octadecenoic acid
Rattus norvegicus, Comparative Toxicogenomics Database, MeSH C037352

Effects on cell and tissue processes:
- [lard affects regulation of fatty acid metabolic process] which results in increased abundance of 13-octadecenoic acid, in Mammary Glands, Animal (PMID 26115784)
